Homocitrate to 2-oxoadipate module (SEED subsystem)

Functional roles, each with the reactions it catalyses.

Homocitrate synthase (EC 2.3.3.14)
  rxn00202: CoA + H+ + Homocitrate <=> H2O + Acetyl-CoA + 2-Oxoglutarate
Alpha-aminoadipate aminotransferase (EC 2.6.1.39)
  rxn01423: 2-Oxoglutarate + L-2-Aminoadipate <=> L-Glutamate + 2-Oxoadipate
Homoaconitase large subunit (EC 4.2.1.36)
  rxn02466: Homocitrate <=> H2O + cis-Homoaconitate
  rxn03034: Homoisocitrate <=> H2O + cis-Homoaconitate
Homoaconitase small subunit (EC 4.2.1.36)
  rxn02466: Homocitrate <=> H2O + cis-Homoaconitate
  rxn03034: Homoisocitrate <=> H2O + cis-Homoaconitate
Homoisocitrate dehydrogenase (EC 1.1.1.87)
  rxn01420: H+ + Oxaloglutarate => CO2 + 2-Oxoadipate
  rxn03324: NAD + Homoisocitrate <=> NADH + H+ + Oxaloglutarate

Class: Experimental Subsystems